Organism: Drosophila melanogaster
Source: DroID transcription factor to gene interactions

Targets from modENCODE-24-JAN-11 (220):
a10, Acadvl, Acsx4, Act42A, ACXD, Adi1, alpha-Man-Ia, Asator, ATP8B, ATPsynCF6L, axed, bbg, blow, BomS1, BomS4, btsz, bun, Ca-alpha1T, CanA1, CAP, capu, CG10026, CG11396, CG11537, CG11854,
CG11912, CG12362, CG12498, CG12506, CG12659, CG13083, CG13088, CG13380, CG13551, CG13731, CG13737, CG13937, CG14062, CG14237, CG14252, CG14294, CG14323, CG14401, CG14684, CG14689, CG14695, CG14770, CG14971, CG15255, CG15260,
CG15365, CG15450, CG15597, CG15712, CG15741, CG17122, CG17196, CG17329, CG17570, CG18808, CG2182, CG2233, CG2574, CG30020, CG31088, CG31358, CG31467, CG31676, CG3168, CG31760, CG32246, CG32267, CG32365, CG32379, CG32651,
CG33136, CG33143, CG33458, CG33462, CG33467, CG3349, CG33667, CG33700, CG34007, CG34106, CG34149, CG34284, CG34338, CG34451, CG3777, CG3942, CG4168, CG4174, CG42249, CG42541, CG42673, CG42709, CG44153, CG4467, CG4757,
CG4962, CG4995, CG5023, CG5171, CG5906, CG6012, CG6665, CG6733, CG6739, CG6785, CG7309, CG7720, CG8136, CG8508, CG8860, CG9095, CG9331, CG9400, CG9406, CG9698, Cph, CR11235, Crag, DAT, DIP-gamma,
dop, Drat, eff, Eip63E, Eip74EF, EndoG, Est-P, FBgn0025683, FBgn0038220, FBgn0051728, FBgn0086899, Fit2, fru, fz2, Gal, Gapdh2, Gmap, Gr28b, GstD9, GstO3, Hayan, hbt, HDAC6, HP1e, inaC,
jing, jtb, jvl, kek3, l(2)09851, LanA, Lgr3, lncRNA:CR32773, loaf, loh, LpR2, M6, Magi, Mal-A6, Mbs, Mco4, mfr, MFS9, mmy, ms(2)35Ci, Mst36Fb, Mst98Cb, mtd, mtgo, mthl4,
MYPT-75D, Nadk1b, Naprt, Nep4, NetA, NKCC, nolo, Obp99c, out, pbl, Pdf, Pgcl, pHCl-2, pit, Pka-R1, Ppcs, Prat2, Proc-R, pyr, Rab3, RhoGEF64C, RhoU, ringer, rudhira, RyR,
Scp2, sdt, side, Slc45-1, SmydA-9, SP2353, sphinx2, Spn, stum, Takl2, Tbh, Tengl4, Tep4, Tet, Tret1-2, Tsp66E, velo, vg, Wdr33, Wnt5

Transcription factor: sbb (scribbler)
